Curated chemical-gene interactions, Comparative Toxicogenomics Database (part 6 of 21)
Organism: Mus musculus

- [Dietary Fats co-treated with Dietary Sucrose] affects the reaction [[the compound co-treated with Diethylhexyl Phthalate co-treated with Tetrachlorodibenzodioxin co-treated with 2,4,5,2',4',5'-hexachlorobiphenyl] affects the expression of AR mRNA] (PMID 30722647)
- [potassium bromate co-treated with the compound] affects the expression of AREG mRNA (PMID 27082013)
- [XRCC6 gene mutant form results in increased susceptibility to potassium bromate] affects the reaction [[potassium bromate co-treated with the compound] affects the expression of AREG mRNA] (PMID 27082013)
- [the compound co-treated with Tretinoin] results in increased expression of ARHGEF6 mRNA (PMID 30951980)
- [Dextran Sulfate co-treated with the compound] results in decreased expression of ARPC3 protein (PMID 35999755)
- [the compound co-treated with Tretinoin] results in decreased expression of ASS1 mRNA (PMID 30951980)
- the compound results in decreased expression of and affects the localization of ASTL protein (PMID 28178360)
- Melatonin inhibits the reaction [the compound results in decreased expression of and affects the localization of ASTL protein] (PMID 28178360)
- ATF3 protein affects the reaction [the compound results in increased expression of NPY mRNA] (PMID 32575098)
- [ATF3 protein affects the reaction [the compound results in increased expression of NPY mRNA]] which affects the expression of BMAL1 mRNA (PMID 32575098)
- [the compound co-treated with Tretinoin] results in decreased expression of ATF3 mRNA (PMID 30951980)
- the compound promotes the reaction [ATF3 protein binds to ATF3 promoter] (PMID 32575098, 32575098)
- [potassium bromate co-treated with the compound] affects the expression of ATF3 mRNA (PMID 27082013)
- [XRCC6 gene mutant form results in increased susceptibility to potassium bromate] affects the reaction [[potassium bromate co-treated with the compound] affects the expression of ATF3 mRNA] (PMID 27082013)
- [the compound co-treated with Diethylhexyl Phthalate co-treated with diethyl phthalate co-treated with diisononyl phthalate co-treated with di-n-octyl phthalate co-treated with Dibutyl Phthalate co-treated with butylbenzyl phthalate co-treated with diisodecyl phthalate] results in increased expression of ATF4 mRNA (PMID 37364641)
- Melatonin inhibits the reaction [the compound results in increased expression of ATF6 protein] (PMID 38538260)
- Oleic Acid inhibits the reaction [[Palmitates co-treated with the compound] results in increased expression of ATF6 mRNA] (PMID 32976987)
- [Palmitates co-treated with the compound] results in increased expression of ATF6 mRNA (PMID 32976987)
- Melatonin inhibits the reaction [the compound results in increased expression of ATM mRNA] (PMID 36633214)
- Melatonin inhibits the reaction [the compound results in increased expression of ATM protein] (PMID 36633214)
- Acetylcysteine inhibits the reaction [the compound results in increased expression of ATOX1 mRNA] (PMID 36315628)
- Acetylcysteine inhibits the reaction [the compound results in increased expression of ATP2A2 mRNA] (PMID 36315628)
- [the compound co-treated with Streptozocin] results in decreased expression of ATP2A2 mRNA (PMID 29935216)
- [Streptozocin co-treated with the compound] results in decreased expression of ATP2A3 mRNA (PMID 29935216)
- [Streptozocin co-treated with the compound] results in increased expression of ATP2B1 mRNA (PMID 29935216)
- Melatonin inhibits the reaction [the compound results in decreased expression of ATP5F1A protein] (PMID 36549428)
- [the compound co-treated with Tretinoin] results in decreased expression of ATP5MC1 mRNA (PMID 30951980)
- [the compound co-treated with Tretinoin] results in decreased expression of ATP5MC2 mRNA (PMID 30951980)
- LHB protein affects the reaction [the compound results in increased expression of ATP6V1E2 mRNA] (PMID 17706920)
- [NR1H4 gene mutant form affects the susceptibility to the compound] which results in increased expression of ATP6V1G2 mRNA (PMID 30245210)
- [the compound co-treated with Diethylhexyl Phthalate co-treated with diethyl phthalate co-treated with diisononyl phthalate co-treated with di-n-octyl phthalate co-treated with Dibutyl Phthalate co-treated with butylbenzyl phthalate co-treated with diisodecyl phthalate] results in increased expression of BAK1 mRNA (PMID 37364641)
- 4(2'-aminoethyl)amino-1,8-dimethylimidazo(1,2-a)quinoxaline inhibits the reaction [the compound results in increased expression of BAX mRNA] (PMID 26512966)
- 4-methyl-N1-(3-phenylpropyl)benzene-1,2-diamine inhibits the reaction [the compound results in increased activity of BAX protein] (PMID 33485121)
- Acetylcysteine inhibits the reaction [the compound results in increased activity of BAX protein] (PMID 33485121)
- Acetylcysteine inhibits the reaction [the compound results in increased expression of BAX mRNA] (PMID 26512966)
- benzyloxycarbonylvalyl-alanyl-aspartyl fluoromethyl ketone inhibits the reaction [the compound results in increased activity of BAX protein] (PMID 33485121)
- [the compound co-treated with Diethylhexyl Phthalate co-treated with Dibutyl Phthalate co-treated with butylbenzyl phthalate co-treated with diethyl phthalate co-treated with di-n-octyl phthalate co-treated with diisodecyl phthalate co-treated with diisononyl phthalate] results in increased expression of BAX protein (PMID 35739755)
- [the compound co-treated with Diethylhexyl Phthalate co-treated with diethyl phthalate co-treated with diisononyl phthalate co-treated with di-n-octyl phthalate co-treated with Dibutyl Phthalate co-treated with butylbenzyl phthalate co-treated with diisodecyl phthalate] results in increased expression of BAX protein (PMID 37364641)
- [Caffeine co-treated with the compound] results in increased expression of BAX mRNA (PMID 31756439)
- Calcitriol inhibits the reaction [the compound results in increased expression of BAX protein] (PMID 38725370)
- coenzyme Q10 inhibits the reaction [the compound results in increased expression of BAX mRNA] (PMID 34186417)
- Drugs, Chinese Herbal inhibits the reaction [the compound results in increased expression of BAX protein] (PMID 32488702)
- Ginsenosides inhibits the reaction [the compound results in increased expression of BAX protein] (PMID 22269103)
- KN 62 inhibits the reaction [the compound results in increased expression of BAX protein] (PMID 24905940)
- Melatonin inhibits the reaction [the compound results in increased expression of BAX protein] (PMID 36549428)
- procyanidin inhibits the reaction [the compound results in increased expression of BAX protein] (PMID 39117098)
- U 0126 inhibits the reaction [the compound results in increased expression of BAX protein] (PMID 22269103)
- VDAC1 promotes the reaction [the compound results in increased expression of BAX protein] (PMID 36858637)
- W 7 inhibits the reaction [the compound results in increased expression of BAX protein] (PMID 24905940)
- LHB protein affects the reaction [the compound results in increased expression of BBS4 mRNA] (PMID 17706920)
- the compound inhibits the reaction [Cesium-137 results in decreased expression of BCHE protein] (PMID 29477810)
- Cesium-137 inhibits the reaction [the compound results in decreased expression of BCHE protein] (PMID 29477810)
- 4-methyl-N1-(3-phenylpropyl)benzene-1,2-diamine inhibits the reaction [the compound results in decreased activity of BCL2 protein] (PMID 33485121)
- Acetylcysteine inhibits the reaction [the compound results in decreased activity of BCL2 protein] (PMID 33485121)
- Acetylcysteine inhibits the reaction [the compound results in decreased expression of BCL2 protein] (PMID 24909818)
- benzyloxycarbonylvalyl-alanyl-aspartyl fluoromethyl ketone inhibits the reaction [the compound results in decreased activity of BCL2 protein] (PMID 33485121)
- [the compound co-treated with Diethylhexyl Phthalate co-treated with Dibutyl Phthalate co-treated with butylbenzyl phthalate co-treated with diethyl phthalate co-treated with di-n-octyl phthalate co-treated with diisodecyl phthalate co-treated with diisononyl phthalate] results in decreased expression of BCL2 protein (PMID 35739755)
- [the compound co-treated with Diethylhexyl Phthalate co-treated with diethyl phthalate co-treated with diisononyl phthalate co-treated with di-n-octyl phthalate co-treated with Dibutyl Phthalate co-treated with butylbenzyl phthalate co-treated with diisodecyl phthalate] results in decreased expression of BCL2 protein (PMID 37364641)
- the compound promotes the reaction [Streptozocin results in decreased expression of BCL2 protein] (PMID 24781736)
- coenzyme Q10 inhibits the reaction [the compound results in decreased expression of BCL2 mRNA] (PMID 34186417)
- Drugs, Chinese Herbal inhibits the reaction [the compound results in decreased expression of BCL2 protein] (PMID 32488702)
- Ginsenosides inhibits the reaction [the compound results in decreased expression of BCL2 protein] (PMID 22269103)
- KN 62 inhibits the reaction [the compound results in decreased expression of BCL2 protein] (PMID 24905940)
- Melatonin inhibits the reaction [the compound results in decreased expression of BCL2 protein] (PMID 36549428)
- oligomycin A inhibits the reaction [the compound results in increased expression of BCL2 protein] (PMID 24909818)
- procyanidin inhibits the reaction [the compound results in decreased expression of BCL2 protein] (PMID 39117098)
- [Streptozocin co-treated with the compound] results in increased expression of BCL2 mRNA (PMID 24781736)
- U 0126 inhibits the reaction [the compound results in decreased expression of BCL2 protein] (PMID 22269103)
- VDAC1 promotes the reaction [the compound results in decreased expression of BCL2 protein] (PMID 36858637)
- W 7 inhibits the reaction [the compound results in decreased expression of BCL2 protein] (PMID 24905940)
- [Caffeine co-treated with the compound] results in decreased expression of BCL2L1 mRNA (PMID 31756439)
- Calcitriol inhibits the reaction [the compound results in decreased expression of BCL2L1 protein] (PMID 38725370)
- the compound inhibits the reaction [Potassium results in increased expression of BDNF mRNA] (PMID 15527870)
- [Calcitriol co-treated with the compound] results in increased expression of BECN1 protein (PMID 38725370)
- [the compound co-treated with Tretinoin] results in decreased expression of BGN mRNA (PMID 30951980)
- [the compound co-treated with LIF protein] results in decreased expression of BIRC6 mRNA (PMID 30951980)
- the compound promotes the reaction [BMAL1 protein binds to NPY promoter] (PMID 30500912)
- BMAL1 protein affects the reaction [the compound results in increased expression of NPY mRNA] (PMID 30500912)
- SR9009 inhibits the reaction [the compound results in increased expression of BMAL1 protein] (PMID 33297044)
- [Tetrachlorodibenzodioxin co-treated with 2,4,5,2',4',5'-hexachlorobiphenyl co-treated with Diethylhexyl Phthalate co-treated with the compound] results in decreased expression of BMAL1 mRNA (PMID 28433925, 32784060)
- the compound affects the reaction [CYP19A1 affects the expression of BMP15 mRNA] (PMID 11985600)
- [the compound co-treated with Tretinoin] results in decreased expression of BMP4 mRNA (PMID 30951980)
- Fulvestrant inhibits the reaction [the compound results in decreased expression of BMP7 mRNA] (PMID 14994273)
- [the compound co-treated with Tretinoin] results in decreased expression of BMPER mRNA (PMID 30951980)
- [Dextran Sulfate co-treated with the compound] results in increased expression of BPIFA1 protein (PMID 35999755)
- BRCA1 gene mutant form results in increased susceptibility to the compound (PMID 20868731)
- bisindolylmaleimide I inhibits the reaction [the compound results in increased expression of C3 protein] (PMID 38701888)
- [Dextran Sulfate co-treated with the compound] results in increased expression of C3 protein (PMID 35999755)
- SU 6656 inhibits the reaction [the compound results in increased expression of C3 protein] (PMID 38701888)
- bisindolylmaleimide I inhibits the reaction [the compound results in increased expression of C4B protein] (PMID 38701888)
- SU 6656 inhibits the reaction [the compound results in increased expression of C4B protein] (PMID 38701888)
- [Dextran Sulfate co-treated with the compound] results in increased expression of C4BPA protein (PMID 35999755)
- [the compound co-treated with Streptozocin] results in decreased expression of CACNA1C mRNA (PMID 29935216)
- ESR1 protein affects the reaction [the compound results in increased expression of CACNA1G mRNA] (PMID 25958630)
- ESR2 protein affects the reaction [the compound results in increased expression of CACNA1G mRNA] (PMID 25958630)
- ESR1 protein affects the reaction [the compound results in increased expression of CACNA1H mRNA] (PMID 25958630)
- ESR2 protein affects the reaction [the compound results in increased expression of CACNA1H mRNA] (PMID 25958630)
- ESR2 protein affects the reaction [the compound affects the expression of CACNA1I mRNA] (PMID 25958630)
- [Dextran Sulfate co-treated with the compound] results in decreased expression of CALM2 protein (PMID 35999755)
- Mifepristone inhibits the reaction [the compound results in decreased expression of CALM2 mRNA] (PMID 31566189)
- [KN 93 co-treated with Losartan] inhibits the reaction [the compound results in increased phosphorylation of CAMK2A protein] (PMID 25103225)
- KN 93 inhibits the reaction [the compound results in increased phosphorylation of CAMK2A protein] (PMID 25103225)
- Losartan inhibits the reaction [the compound results in increased phosphorylation of CAMK2A protein] (PMID 25103225)
- [potassium bromate co-treated with the compound] affects the expression of CAR6 mRNA (PMID 27082013)
- [XRCC6 gene mutant form results in increased susceptibility to potassium bromate] affects the reaction [the compound affects the expression of CAR6 mRNA] (PMID 27082013)
- [XRCC6 gene mutant form results in increased susceptibility to potassium bromate] affects the reaction [[potassium bromate co-treated with the compound] affects the expression of CAR6 mRNA] (PMID 27082013)
- 3-(4-methylphenylsulfonyl)-2-propenenitrile inhibits the reaction [the compound results in increased cleavage of CASP1 protein] (PMID 39260547)
- Acetylcysteine inhibits the reaction [the compound results in increased cleavage of CASP1 protein] (PMID 39260547)
- the compound promotes the reaction [Cholesterol results in increased cleavage of CASP1 protein] (PMID 33239236)
- the compound promotes the reaction [Dietary Fats results in increased expression of CASP1 mRNA] (PMID 33265944)
- NBN protein inhibits the reaction [the compound promotes the reaction [Cholesterol results in increased cleavage of CASP1 protein]] (PMID 33239236)
- NLRP3 protein promotes the reaction [the compound results in increased cleavage of CASP1 protein] (PMID 39260547)
- Melatonin inhibits the reaction [the compound results in increased expression of CASP12 protein] (PMID 38538260)
- 1,2-bis(2-aminophenoxy)ethane N,N,N',N'-tetraacetic acid acetoxymethyl ester inhibits the reaction [the compound results in increased expression of and results in increased cleavage of CASP3 protein] (PMID 26096086)
- 2-(2-amino-3-methoxyphenyl)-4H-1-benzopyran-4-one inhibits the reaction [the compound results in increased cleavage of CASP3 protein] (PMID 24905940)
- 4-methyl-N1-(3-phenylpropyl)benzene-1,2-diamine inhibits the reaction [the compound results in increased activity of CASP3 protein] (PMID 33485121)
- Acetylcysteine inhibits the reaction [[the compound co-treated with Dietary Fats co-treated with Cholesterol co-treated with Cholic Acid] results in increased cleavage of CASP3 protein] (PMID 35622622)
- Acetylcysteine inhibits the reaction [the compound results in increased activity of CASP3 protein] (PMID 33485121)
- benzyloxycarbonylvalyl-alanyl-aspartyl fluoromethyl ketone inhibits the reaction [the compound results in increased activity of CASP3 protein] (PMID 33485121)
- [the compound co-treated with Dietary Fats co-treated with Cholesterol co-treated with Cholic Acid] results in increased cleavage of CASP3 protein (PMID 35622622)
- [the compound co-treated with Diethylhexyl Phthalate co-treated with Dibutyl Phthalate co-treated with butylbenzyl phthalate co-treated with diethyl phthalate co-treated with di-n-octyl phthalate co-treated with diisodecyl phthalate co-treated with diisononyl phthalate] results in increased expression of CASP3 protein (PMID 35739755)
- the compound results in decreased expression of and results in decreased cleavage of CASP3 protein (PMID 26146954)
- the compound results in increased cleavage of and results in decreased expression of CASP3 protein (PMID 39260547)
- the compound results in increased expression of and results in decreased cleavage of CASP3 protein (PMID 38021376)
- the compound results in increased expression of and results in increased cleavage of CASP3 protein (PMID 26096086)
- coenzyme Q10 inhibits the reaction [the compound results in increased expression of CASP3 mRNA] (PMID 34186417)
- Imatinib Mesylate inhibits the reaction [the compound results in increased cleavage of CASP3 protein] (PMID 35219798)
- KN 62 inhibits the reaction [the compound results in increased cleavage of CASP3 protein] (PMID 24905940)
- KN 93 inhibits the reaction [the compound results in increased expression of and results in increased cleavage of CASP3 protein] (PMID 26096086)
- Melatonin inhibits the reaction [the compound results in increased cleavage of CASP3 protein] (PMID 36549428, 38538260)
- Oleic Acid inhibits the reaction [[Palmitates co-treated with the compound] results in increased cleavage of CASP3 protein] (PMID 32976987)
- [Palmitates co-treated with the compound] results in increased cleavage of CASP3 protein (PMID 32976987)
- [Streptozocin co-treated with the compound] results in increased expression of CASP3 mRNA (PMID 29935216)
- VDAC1 promotes the reaction [the compound results in increased cleavage of CASP3 protein] (PMID 36858637)
- W 7 inhibits the reaction [the compound results in increased cleavage of CASP3 protein] (PMID 24905940)
- W 7 inhibits the reaction [the compound results in increased expression of and results in increased cleavage of CASP3 protein] (PMID 26096086)
- Drugs, Chinese Herbal inhibits the reaction [the compound results in increased expression of CASP7 protein] (PMID 32488702)
- [the compound co-treated with Diethylhexyl Phthalate co-treated with Dibutyl Phthalate co-treated with butylbenzyl phthalate co-treated with diethyl phthalate co-treated with di-n-octyl phthalate co-treated with diisodecyl phthalate co-treated with diisononyl phthalate] results in increased expression of CASP8 protein (PMID 35739755)
- [the compound co-treated with Diethylhexyl Phthalate co-treated with diethyl phthalate co-treated with diisononyl phthalate co-treated with di-n-octyl phthalate co-treated with Dibutyl Phthalate co-treated with butylbenzyl phthalate co-treated with diisodecyl phthalate] results in increased expression of CASP8 protein (PMID 37364641)
- [the compound co-treated with Diethylhexyl Phthalate co-treated with Dibutyl Phthalate co-treated with butylbenzyl phthalate co-treated with diethyl phthalate co-treated with di-n-octyl phthalate co-treated with diisodecyl phthalate co-treated with diisononyl phthalate] results in increased expression of CASP9 protein (PMID 35739755)
- Drugs, Chinese Herbal inhibits the reaction [the compound results in increased expression of CASP9 protein] (PMID 32488702)
- Melatonin inhibits the reaction [the compound results in increased cleavage of CASP9 protein] (PMID 36549428)
- VDAC1 promotes the reaction [the compound results in increased cleavage of CASP9 protein] (PMID 36858637)
- 2-(1,3-benzodioxol-5-yl)-N-(5-methyl-4-(1-(2-methylbenzoyl)-2,3-dihydroindol-5-yl)-1,3-thiazol-2-yl)acetamide inhibits the reaction [procyanidin inhibits the reaction [the compound results in decreased expression of CAT mRNA]] (PMID 39117098)
- Ashwagandha inhibits the reaction [the compound results in decreased activity of CAT protein] (PMID 31064381)
- [the compound co-treated with Diethylhexyl Phthalate co-treated with diethyl phthalate co-treated with diisononyl phthalate co-treated with di-n-octyl phthalate co-treated with Dibutyl Phthalate co-treated with butylbenzyl phthalate co-treated with diisodecyl phthalate] results in decreased expression of CAT mRNA (PMID 37364641)
- [the compound co-treated with Resveratrol co-treated with Corn Oil] results in decreased expression of CAT protein (PMID 36432690)
- Centella asiatica extract inhibits the reaction [the compound results in decreased activity of CAT protein] (PMID 38042274)
- Flavonoids inhibits the reaction [the compound results in decreased activity of CAT protein] (PMID 36966614)
- Melatonin inhibits the reaction [the compound results in decreased activity of CAT protein] (PMID 36633214)
- Melatonin inhibits the reaction [the compound results in decreased expression of CAT protein] (PMID 38440074)
- procyanidin inhibits the reaction [the compound results in decreased expression of CAT mRNA] (PMID 39117098)
- OR8C9 protein inhibits the reaction [the compound results in decreased expression of CATSPER1 protein] (PMID 38922122)
- TET1 protein inhibits the reaction [the compound results in decreased expression of CATSPER1 protein] (PMID 34953956)
- OR8C9 protein inhibits the reaction [the compound results in decreased expression of CATSPER2 protein] (PMID 38922122)
- TET1 protein inhibits the reaction [the compound results in decreased expression of CATSPER2 protein] (PMID 34953956)
- TET1 protein inhibits the reaction [the compound results in decreased expression of CATSPER3 protein] (PMID 34953956)
- OR8C9 protein inhibits the reaction [the compound results in decreased expression of CATSPER4 protein] (PMID 38922122)
- TET1 protein inhibits the reaction [the compound results in decreased expression of CATSPER4 protein] (PMID 34953956)
- [the compound co-treated with Tretinoin] results in decreased expression of CCDC38 mRNA (PMID 30951980)
- [the compound co-treated with Tretinoin] results in decreased expression of CCDC80 mRNA (PMID 30951980)
- Fulvestrant inhibits the reaction [the compound results in increased expression of CCKAR mRNA] (PMID 26789235)
- the compound promotes the reaction [Ovalbumin results in increased expression of CCL11 mRNA] (PMID 31788436)
- [the compound results in increased susceptibility to Ovalbumin] which results in increased expression of CCL11 mRNA (PMID 32012983)
- [Ovalbumin co-treated with the compound] results in increased expression of and results in increased secretion of CCL11 protein (PMID 29737898)
- [the compound co-treated with Dietary Fats] results in increased expression of CCL2 protein (PMID 34749877)
- [the compound co-treated with Ovalbumin] results in increased expression of CCL2 mRNA (PMID 31788436)
- the compound promotes the reaction [Dietary Fats results in increased expression of CCL2 mRNA] (PMID 33265944)
- the compound promotes the reaction [Dietary Fats results in increased expression of CCL2 protein] (PMID 33265944)
- the compound promotes the reaction [[Lipopolysaccharides co-treated with IFNG protein] results in increased expression of and results in increased secretion of CCL2 protein] (PMID 29718165)
- the compound promotes the reaction [[Lipopolysaccharides co-treated with IFNG protein] results in increased expression of CCL2 mRNA] (PMID 29718165)
- the compound promotes the reaction [OVAL protein results in increased expression of CCL2 mRNA] (PMID 27087817)
- the compound promotes the reaction [OVAL protein results in increased secretion of CCL2 protein] (PMID 27087817)
- [the compound results in increased susceptibility to Ovalbumin] which results in increased expression of CCL2 mRNA (PMID 32012983)
- [Dietary Fats co-treated with the compound co-treated with Cholesterol] results in increased secretion of CCL2 protein (PMID 33239236)
- [Dietary Sucrose co-treated with Dietary Fats co-treated with the compound co-treated with Diethylhexyl Phthalate co-treated with Tetrachlorodibenzodioxin co-treated with 2,4,5,2',4',5'-hexachlorobiphenyl] results in increased expression of CCL2 mRNA (PMID 30722647)
- GSR protein affects the reaction [the compound results in increased expression of CCL2 mRNA] (PMID 37510359)
- necrostatin-1 inhibits the reaction [the compound results in increased expression of CCL2 mRNA] (PMID 32144343)
- [Ovalbumin co-treated with the compound] results in increased expression of and results in increased secretion of CCL2 protein (PMID 29737898)
- [Tetrachlorodibenzodioxin co-treated with 2,4,5,2',4',5'-hexachlorobiphenyl co-treated with Diethylhexyl Phthalate co-treated with the compound] inhibits the reaction [Estrogens deficiency results in increased expression of CCL2 mRNA] (PMID 29175711)
- [XRCC6 gene mutant form results in increased susceptibility to potassium bromate] affects the reaction [the compound affects the expression of CCL20 mRNA] (PMID 27082013)
- [the compound results in increased susceptibility to Ovalbumin] which results in increased expression of CCL24 mRNA (PMID 32012983)
- [the compound co-treated with Ovalbumin] results in increased expression of CCL3 mRNA (PMID 31788436)
- the compound promotes the reaction [OVAL protein results in increased expression of CCL3 mRNA] (PMID 27087817)
- [the compound affects the susceptibility to Ovalbumin] which results in increased expression of and results in increased secretion of CCL5 protein (PMID 29737898)
- [the compound co-treated with Tetrachlorodibenzodioxin co-treated with 2,4,5,2',4',5'-hexachlorobiphenyl co-treated with Diethylhexyl Phthalate] affects the reaction [[Dietary Fats co-treated with Sucrose] affects the expression of CCL5 mRNA] (PMID 25909471)
- [Ovalbumin co-treated with the compound] results in increased expression of and results in increased secretion of CCL7 protein (PMID 29737898)
- [the compound co-treated with Tretinoin] results in decreased expression of CCN1 mRNA (PMID 30951980)
- [the compound co-treated with Tretinoin] results in decreased expression of CCN2 mRNA (PMID 30951980)
- [the compound co-treated with Tretinoin] results in decreased expression of CCN4 mRNA (PMID 30951980)
- [the compound co-treated with Diethylhexyl Phthalate] results in decreased expression of CCNA1 mRNA (PMID 22828881)
- Acetylcysteine inhibits the reaction [the compound results in decreased expression of CCNA2 protein] (PMID 24909818)
- oligomycin A inhibits the reaction [the compound results in increased expression of CCNA2 protein] (PMID 24909818)
- Acetylcysteine inhibits the reaction [the compound results in increased expression of CCNB1 protein] (PMID 24909818)
- Melatonin inhibits the reaction [the compound results in decreased expression of CCNB1 mRNA] (PMID 36633214)
- Melatonin inhibits the reaction [the compound results in decreased expression of CCNB1 protein] (PMID 36633214)
- oligomycin A inhibits the reaction [the compound results in increased expression of CCNB1 protein] (PMID 24909818)
- 2-(2-amino-3-methoxyphenyl)-4H-1-benzopyran-4-one inhibits the reaction [[Fulvestrant co-treated with the compound] results in decreased expression of CCND1 mRNA] (PMID 28446726)
- 4-methyl-N1-(3-phenylpropyl)benzene-1,2-diamine inhibits the reaction [the compound results in decreased activity of CCND1 protein] (PMID 33485121)
- Acetylcysteine inhibits the reaction [the compound results in decreased activity of CCND1 protein] (PMID 33485121)
- Acetylcysteine inhibits the reaction [the compound results in decreased expression of CCND1 protein] (PMID 24909818)
- benzyloxycarbonylvalyl-alanyl-aspartyl fluoromethyl ketone inhibits the reaction [the compound results in decreased activity of CCND1 protein] (PMID 33485121)
- [the compound co-treated with oligomycin A] results in decreased expression of CCND1 protein (PMID 24909818)
- [Fulvestrant co-treated with the compound] results in decreased expression of CCND1 mRNA (PMID 28446726)
- GPER1 protein affects the reaction [[Fulvestrant co-treated with the compound] results in decreased expression of CCND1 mRNA] (PMID 28446726)
- HDAC2 protein affects the reaction [the compound results in decreased expression of CCND1 mRNA] (PMID 37372067)
- HDAC2 protein affects the reaction [the compound results in decreased expression of CCND1 protein] (PMID 37372067)
- RTKI cpd inhibits the reaction [[Fulvestrant co-treated with the compound] results in decreased expression of CCND1 mRNA] (PMID 28446726)
- 4-methyl-N1-(3-phenylpropyl)benzene-1,2-diamine inhibits the reaction [the compound results in decreased activity of CCND2 protein] (PMID 33485121)
- Acetylcysteine inhibits the reaction [the compound results in decreased activity of CCND2 protein] (PMID 33485121)
- benzyloxycarbonylvalyl-alanyl-aspartyl fluoromethyl ketone inhibits the reaction [the compound results in decreased activity of CCND2 protein] (PMID 33485121)
- Acetylcysteine inhibits the reaction [the compound results in decreased expression of CCNE1 protein] (PMID 24909818)
- [the compound co-treated with oligomycin A] results in decreased expression of CCNE1 protein (PMID 24909818)
- necrostatin-1 inhibits the reaction [the compound results in increased expression of CCR2 mRNA] (PMID 32144343)
- the compound inhibits the reaction [[Lipopolysaccharides co-treated with IFNG protein] results in increased expression of CD163 mRNA] (PMID 29718165)
- [the compound co-treated with Tretinoin] results in decreased expression of CD248 mRNA (PMID 30951980)

Compound: bisphenol A (MeSH C006780)
